MNXR122568: (2S)-methylsuccinyl-CoA dehydrogenase

Reaction: 2-methylfumaryl-CoA + a reduced electron-transfer flavoprotein = (2S)-methylsuccinyl-CoA + an oxidized electron-transfer flavoprotein
Not balanced or not checked.
EC numbers: 1.3.8.12 ((2S)-methylsuccinyl-CoA dehydrogenase)

The same reaction in each source database:
- MetaCyc RXN-8959: (2S)-methylsuccinyl-CoA + an oxidized electron-transfer flavoprotein + H+ => 2-methylfumaryl-CoA + a reduced electron-transfer flavoprotein
- ModelSEED rxn42705: H+ + (2S)-Methylsuccinyl-CoA + ETF-Oxidized = Mesaconyl-CoA + ETF-Reduced
